2,3,5-Trihydroxytoluene (cpd02118) in ModelSEED biochemistry

formula C7H8O3, charge 0, mass 140.0; SMILES Cc1cc(O)cc(O)c1O; InChIKey GIGNQZIJYUEWTI-UHFFFAOYSA-N

Synonyms: 6-Methylbenzene-1,2,4-triol; 6-methylbenzene-1,2,4-triol

KEGG C03338; MetaCyc CPD-616; ChEBI 17185

Formed in:
- NADH + O2 + H+ + Orcinol => H2O + NAD + 2,3,5-Trihydroxytoluene (rxn02031, EC 1.14.13.6)
Consumed in:
- O2 + 2,3,5-Trihydroxytoluene => H+ + 2,4,6-trioxoheptanoate (rxn20706)